Fatty acid biosynthesis in Histoplasma mississippiense (Darling's disease fungus)

Class: Lipid metabolism

Member: Very-long-chain 3-oxoacyl-CoA reductase, gene HCAG_07127, UniProt A6RBW9, EC 1.1.1.330
  a very-long-chain (3R)-3-hydroxyacyl-CoA + NADP(+) = a very-long-chain 3-oxoacyl-CoA + NADPH + H(+) [RHEA:48680]
  Location: Endoplasmic reticulum membrane; Single-pass membrane protein
  Evidence for the pathway: by similarity
